(+)-piperitol/(+)-sesamin synthase
EC 1.14.19.74
Class: Oxidoreductases > Acting on paired donors, with incorporation or reduction of molecular oxygen > With oxidation of a pair of donors resulting in the reduction of O2 to two molecules of water
Systematic name: (+)-pinoresinol,[reduced NADPH-hemoprotein reductase]:oxygen oxidoreductase (cyclizing)
Also called: CYP81Q1; CYP81Q2; PS; PSS; SS; piperitol synthase; sesamin synthase

[Reaction]
- (1) (+)-pinoresinol + [reduced NADPH-hemoprotein reductase] + O2 = (+)-piperitol + [oxidized NADPH-hemoprotein reductase] + 2 H2O
- (2) (+)-piperitol + [reduced NADPH-hemoprotein reductase] + O2 = (+)-sesamin + [oxidized NADPH-hemoprotein reductase] + 2 H2O

[Reactions in KEGG]
- (+)-Pinoresinol + [Reduced NADPH---hemoprotein reductase] + Oxygen <=> (+)-Piperitol + [Oxidized NADPH---hemoprotein reductase] + 2 H2O (R12153)
- (+)-Piperitol + [Reduced NADPH---hemoprotein reductase] + Oxygen <=> Sesamin + [Oxidized NADPH---hemoprotein reductase] + 2 H2O (R12154)

[Substrates]
- (+)-pinoresinol; [reduced NADPH-hemoprotein reductase]; O2; (+)-piperitol

[Products]
- (+)-piperitol; [oxidized NADPH-hemoprotein reductase]; H2O; (+)-sesamin

[Comment]
- A cytochrome P-450 (heme-thiolate) protein. Isolated from Sesamum indicum (sesame) and S. radiatum (black sesame).

[Orthologs]
- (+)-piperitol/(+)-sesamin synthase (CYP81Q, K22995)

[History]
- EC 1.14.19.74 created 2018

[References]
- Ono E et al. Formation of two methylenedioxy bridges by a Sesamum CYP81Q protein yielding a furofuran lignan, (+)-sesamin. Proc Natl Acad Sci U S A 103:10116-21 (2006) PMID:16785429
